Ankrah2021 - Genome scale metabolic model of Drosophila gut microbe Lactobacillus brevis (BioModels MODEL2002040005): Pentose and glucuronate interconversions
Organism: Levilactobacillus brevis
15 reactions and 16 genes.

reaction | equation | compartment | EC | gene rule | PMID
ABTOXy | L-Arabinitol + NADP+ <=> L-Arabinose + H+ + NADPH | cytoplasm | - | LbDm2_0230 or LbDm2_1059 or LbDm2_1526 or LbDm2_0229 | -
ARAI: L-arabinose isomerase | L-Arabinose <=> L-Ribulose | cytoplasm | 5.3.1.4 | LbDm2_2762 or LbDm2_2688 | -
XYLTD_Dr | NAD+ + Xylitol <=> H+ + NADH + L-Ribulose | cytoplasm | 1.1.1.9 | LbDm2_1075 | -
CRCT | CTP + H+ + D-Ribitol 5-phosphate => CDPribitol + Diphosphate | cytoplasm | 2.7.7.40 | no_Lb_equivalent | -
F6PP: D-fructose 6-phosphate phosphatase | D-Fructose 6-phosphate + H2O => D-Fructose + Phosphate | cytoplasm | - | LbDm2_2333 or LbDm2_2333 or LbDm2_2333 | -
GUI1: Glucuronate isomerase (D-glucuronate) | D-Glucuronate <=> D-Fructuronate | cytoplasm | 5.3.1.12 | LbDm2_2129 or LbDm2_2114 | -
MANAO: Mannonate oxidoreductase | D-Mannonate + NAD+ <=> D-Fructuronate + H+ + NADH | cytoplasm | 1.1.1.57 | LbDm2_2118 | -
RBP4E: L-ribulose-phosphate 4-epimerase | L-Ribulose 5-phosphate <=> D-Xylulose 5-phosphate | cytoplasm | 5.1.3.4 | LbDm2_2763 | -
RMK2 | ATP + L-Xylulose <=> ADP + H+ + D-Xylulose 1-phosphate | cytoplasm | 2.7.1.5 | LbDm2_2122 | -
SBTD_D | NAD+ + D-Sorbitol => D-Fructose + H+ + NADH | cytoplasm | 1.1.1.14 | LbDm2_1075 | -
SBTD_L_#1 | NAD+ + L-Sorbitol => H+ + NADH + L-Sorbose | cytoplasm | 1.1.1.14 | LbDm2_1075 | -
SBTD | L-Iditol + NAD+ <=> H+ + NADH + L-Sorbose | cytoplasm | 1.1.1.14 | LbDm2_1075 | -
RBT5PDHy | NADP+ + D-Ribitol 5-phosphate <=> H+ + NADPH + D-Ribulose 5-phosphate | cytoplasm | 1.1.1.137 | LbDm2_1075 | -
XYLI1: Xylose isomerase | D-Xylose <=> D-Xylulose | cytoplasm | 5.3.1.5 | LbDm2_0134 or LbDm2_1151 | -
XYLK: Xylulokinase | ATP + D-Xylulose => ADP + H+ + D-Xylulose 5-phosphate | cytoplasm | 2.7.1.17 | LbDm2_0134 or LbDm2_1151 | -

Genes: LbDm2_0230, LbDm2_1059, LbDm2_1526, LbDm2_0229, no_Lb_equivalent, LbDm2_2333, LbDm2_2129, LbDm2_2114, LbDm2_2763, LbDm2_2122, LbDm2_1075, LbDm2_0134, LbDm2_1151, LbDm2_2762, LbDm2_2688, LbDm2_2118